Pathway figure: Graphical representation of the Hh signaling pathway in its activated state and possible sites of HPI action
Paper: Small-molecule inhibitors reveal multiple strategies for Hedgehog pathway blockade. Joel M. Hyman, et al. Proc Natl Acad Sci U S A. 2009 Aug 18;106(33):14132-14137. PMC2721821, Fig. 6
Possible Homo sapiens genes, matched automatically to the figure's text: SMO, SHH, PTCH1, SUFU

Caption: Graphical representation of the Hh signaling pathway in its activated state and possible sites of HPI action. HPI-1 inhibits both endogenous (solid arrows) and exogenous (dashed arrow) Gli1/Gli2 activity, suggesting that it acts independently of the primary cilium. HPI-2 and HPI-3 appear to block the conversion of full-length Gli2 proteins into transcriptional activators, and HPI-4 disrupts ciliogenesis and therefore ciliary processes required for Gli function.
